Pathway: N(7)-methylguanine-tRNA biosynthesis
Organism: Brucella abortus (strain 2308)

Class: tRNA modification

Member: tRNA (guanine-N(7)-)-methyltransferase, gene trmB (BAB1_2161), UniProt Q2YQS1, EC 2.1.1.33
  guanosine(46) in tRNA + S-adenosyl-L-methionine = N(7)-methylguanosine(46) in tRNA + S-adenosyl-L-homocysteine [RHEA:42708]
  Function: Catalyzes the formation of N(7)-methylguanine at position 46 (m7G46) in tRNA.
  Evidence for the pathway: by sequence model
